Left side:
- (2Z,6E)-farnesyl diphosphate [2-cis,6-trans-farnesyl diphosphate(3−)]: CHEBI:162247; formula C15H25O7P2, charge -3; SMILES CC(C)=CCC/C(C)=C/CC/C(C)=C\COP(=O)([O-])OP(=O)([O-])[O-]
Right side:
- beta-bisabolene [β-bisabolene]: CHEBI:49249; formula C15H24, charge 0; SMILES C=C(CCC=C(C)C)C1CC=C(C)CC1
- diphosphate [diphosphate(3−)]: CHEBI:33019; formula HO7P2, charge -3; SMILES O=P([O-])([O-])OP(=O)([O-])O
Reaction SMILES (left to right): CC(C)=CCC/C(C)=C/CC/C(C)=C\COP(=O)([O-])OP(=O)([O-])[O-]>>C=C(CCC=C(C)C)C1CC=C(C)CC1.O=P([O-])([O-])OP(=O)([O-])O
Status: approved, chemically balanced.

Literature: PMID:26936952

These participants make up RHEA:68812: (2Z,6E)-farnesyl diphosphate = beta-bisabolene + diphosphate
